Epidermal growth factor receptor (EGFR)/extracellular signal-regulated kinases 1 and 2 (ERK1/2) signaling pathway
Porcine oocyte maturation in vitro: role of cAMP and oocyte-secreted factors – A practical approach. Ruth APPELTANT, et al. J Reprod Dev. 2016 Oct;62(5):439-449. PMC5081730, F1

Hypothetical mechanism for the stimulation of the epidermal growth factor receptor (EGFR)/extracellular signal-regulated kinases 1 and 2 (ERK1/2) signaling pathway in cumulus cells of porcine cumulus-oocyte complexes (COCs) derived from small follicles (< 4 mm). Intercellular communication between mural granulosa cells, cumulus cells, and oocytes occurs through paracrine and autocrine signals and gap junctional communication (GJ). In vivo, follicle-stimulating hormone (FSH) induces luteinizing hormone (LH) receptors (LHR) and EGFR that can be stimulated by LH and amphiregulin (AREG), epiregulin (EREG), and betacellulin (BTC), respectively. In vitro, developing oocytes cannot stimulate the EGFR/ERK1/2 pathway without the addition of dibutyryl cAMP sodium salt (dbcAMP) and oocyte-secreted factors (OSFs) leading to a low developmental competence of the oocyte. Addition of dbcAMP and OSFs, such as bone morphogenetic protein (BMP15) and growth differentiation factor 9 (GDF9), in an AREG-stimulated IVM system promotes the EGFR/ERK1/2 signaling pathway, consequently with an improved developmental potential of the oocyte.

Text mining of the figure suggests these Homo sapiens genes: AREG, BMP15, GDF9, EGFR, EREG, BTC
